Kcnj8 mouse PMID:24914196
Organism: Mus musculus
Type: Gene Ontology causal activity model

Activities:
1. activity of Kcnj8 [PMID 24914196]
   occurs in: vascular associated smooth muscle cell [PMID 24914196]
   is causally upstream of or within phloem or xylem histogenesis [PMID 24914196]

2. activity of Kcnj8 [PMID 24914196]
   occurs in: vascular associated smooth muscle cell [PMID 24914196]
   is causally upstream of or within regulation of blood pressure [PMID 24914196]

3. activity of Kcnj8 [PMID 24914196]
   occurs in: vascular associated smooth muscle cell [PMID 24914196]
   is causally upstream of or within action potential [PMID 24914196]

4. activity of Kcnj8 [PMID 24914196]
   occurs in: vascular associated smooth muscle cell [PMID 24914196]
   is causally upstream of or within vasodilation [PMID 24914196]

Gene products: Kcnj8